Ndufb6 (MGI:MGI:2684983)
Organism: Mus musculus
Type: Gene Ontology causal activity model

Other statements:
- Ndufb6 (located in mitochondrion (part of brain)) [high throughput direct assay: PMID 14651853]
- Ndufb6 (located in mitochondrion (part of heart)) [direct assay: PMID 17376863]
- Ndufb6 (located in mitochondrion (part of heart)) [high throughput direct assay: PMID 14651853]
- Ndufb6 (located in mitochondrion (part of liver)) [high throughput direct assay: PMID 14651853]
- Ndufb6 (located in mitochondrion (part of metanephros)) [high throughput direct assay: PMID 14651853]
- Ndufb6 (located in mitochondrion) [high throughput direct assay: PMID 18614015]
- Ndufb6 (part of respiratory chain complex I) [direct assay: PMID 18396137]